Regulon: GlpR regulon
Species: Desulfovibrio vulgaris str. Miyazaki F
Database: RegPrecise 3
Biological process: Glycerol utilization
Effector: Glycerol 3-phosphate
Regulator family: DeoR
Regulator locus tag: DvMF_0812
Regulog: GlpR - Desulfovibrionales
Regulator type: Transcription factor
Size: 4 genes in 1 operons
Method: comparative genomics reconstruction; positions are relative to the first gene's start codon

Regulated operons:
- glpR-glpD-glpF-glpK. Sites: GTTACCATTTGGAAAA at -243 (score 4.6); GGTGACATATGTACGT at -153 (score 5). Genes: glpR (DvMF_0812): Glycerol utilization transcriptional regulator, DeoR family; glpD (DvMF_0811): Aerobic glycerol-3-phosphate dehydrogenase (EC 1.1.5.3); glpF (DvMF_0810): Glycerol uptake facilitator protein; glpK (DvMF_0809): Glycerol kinase (EC 2.7.1.30).
